Organism: Chlorobaculum tepidum (strain ATCC 49652 / DSM 12025 / NBRC 103806 / TLS) (Chlorobium tepidum)

Sub-pathway: GMP from XMP (L-Gln route)
Step 1 of 1: GMP synthase [glutamine-hydrolyzing], gene guaA (CT0175), UniProt Q8KFZ5, EC 6.3.5.2
  XMP + L-glutamine + ATP + H2O = GMP + L-glutamate + AMP + diphosphate + 2 H(+) [RHEA:11680]
  Function: Catalyzes the synthesis of GMP from XMP.
  Evidence for the pathway: by sequence model

Pathway: GMP biosynthesis (purine metabolism) in Chlorobaculum tepidum (strain ATCC 49652 / DSM 12025 / NBRC 103806 / TLS) (Chlorobium tepidum).
